Organism: Arabidopsis thaliana
Source: PlantGSEA

Genes (41):
- AAE7 (acyl-activating enzyme 7)
- AMT1;2 (ammonium transporter 1;2)
- AO (L-aspartate oxidase)
- APS1 (ATP sulfurylase 1)
- AT1G06000 (UDP-Glycosyltransferase superfamily protein)
- AT1G64500 (Glutaredoxin family protein)
- AT2G27420 (Cysteine proteinases superfamily protein)
- AT2G47440 (Tetratricopeptide repeat (TPR)-like superfamily protein)
- AT3G22550 (NAD(P)H-quinone oxidoreductase subunit, putative (DUF581))
- AT3G48460 (GDSL-like Lipase/Acylhydrolase superfamily protein)
- AT3G56290 (potassium transporter)
- AT5G24990 (enhanced disease resistance-like protein (DUF1336))
- AT5G54130 (Calcium-binding endonuclease/exonuclease/phosphatase family)
- BBX32 (B-box 32)
- CAT2 (cationic amino acid transporter 2)
- CLC-B (chloride channel B)
- CYP81D5 (cytochrome P450, family 81, subfamily D, polypeptide 5)
- ELIP2 (Chlorophyll A-B binding family protein)
- emb1138 (DEAD box RNA helicase (RH3))
- F3H (flavanone 3-hydroxylase)
- FLA15 (FASCICLIN-like arabinogalactan protein 15 precursor)
- FLS1 (flavonol synthase 1)
- FP3 (farnesylated protein 3)
- GBSS1 (UDP-Glycosyltransferase superfamily protein)
- GolS1 (galactinol synthase 1)
- HBP1 (SOUL heme-binding family protein)
- HYH (HY5-homolog)
- LEA3 (Late embryogenesis abundant 3 (LEA3) family protein)
- LHY (Homeodomain-like superfamily protein)
- PK1 (protein-serine kinase 1)
- PMEPCRF (pectin methylesterase PCR fragment F)
- RD28 (Aquaporin-like superfamily protein)
- ROPGEF1 (rho guanyl-nucleotide exchange factor 1)
- RVE1 (Homeodomain-like superfamily protein)
- SAG29 (senescence-associated gene 29)
- SCL30A (SC35-like splicing factor 30A)
- SLP1 (Calcineurin-like metallo-phosphoesterase superfamily protein)
- TBL26 (TRICHOME BIREFRINGENCE-LIKE 26)
- TT4 (Chalcone and stilbene synthase family protein)
- UF3GT (UDP-glucose:flavonoid 3-o-glucosyltransferase)
- VTE1 (tocopherol cyclase, chloroplast / vitamin E deficient 1 (VTE1) / sucrose export defective 1 (SXD1))

Down-regulated Genes by 5 min wounding (Table S1 PubmedID:17953483)

Gene set: WALLEY_5MIN_WOUNDING_DN
Plants are continuously exposed to a myriad of abiotic and biotic stresses. However, the molecular mechanisms by which these stress signals are perceived and transduced are poorly understood. To begin to identify primary stress signal transduction components, we have focused on genes that respond rapidly (within 5 min) to stress signals. Because it has been hypothesized that detection of physical stress is a mechanism common to mounting a response against a broad range of environmental stresses, we have utilized mechanical wounding as the stress stimulus and performed whole genome microarray analysis of Arabidopsis thaliana leaf tissue. This led to the identification of a number of rapid wound responsive (RWR) genes. Comparison of RWR genes with published abiotic and biotic stress microarray Datasets demonstrates a large overlap across a wide range of environmental stresses. Interestingly, RWR genes also exhibit a striking level and pattern of circadian regulation, with induced and repressed genes displaying antiphasic rhythms. Using bioinformatic analysis, we identified a novel motif overrepresented in the promoters of RWR genes, herein designated as the Rapid Stress Response Element (RSRE). We demonstrate in transgenic plants that multimerized RSREs are sufficient to confer a rapid response to both biotic and abiotic stresses in vivo, thereby establishing the functional involvement of this motif in primary transcriptional stress responses. Collectively, our Data provide evidence for a novel cis-element that is distributed across the promoters of an array of diverse stressresponsive genes, poised to respond immediately and coordinately to stress signals. This structure suggests that plants may have a transcriptional network resembling the general stress signaling pathway in yeast and that the RSRE element may provide the key to this coordinate regulation.
Authors: Liming Lai and Xijin Ge
Collection: Literature
